Antitumor mechanism of metformin
Repurposing Metformin in Precision Oncology: Mechanistic Insights, Biomarker-Guided Strategies, and Translational Imperatives. Shehla Shafi Khan, et al. Medicina (Kaunas). 2025 Sep;61(9). PMC12471648, F1

Antitumor mechanism of metformin. Metformin exerts indirect effects by lowering insulin and suppressing the IGFR-TK–PI3K–AKT–mTOR pathway. Directly, it activates LKB1–AMPK, inhibits TSC2, mTOR, HIF-α, and Cyclin D, and enhances P53, leading to reduced cell proliferation, angiogenesis, metastasis, and anti-apoptotic signaling
